One subsystem of Salb-GEM, a genome-scale metabolic model of Streptomyces albus J1074: 1 reaction and 1 gene.
The model file names no subsystems; reactions are grouped by the subsystem or pathway that their identifiers have in BiGG, VMH, KEGG or MetaCyc, so a group may be only a fragment of its pathway.

reaction | equation | compartment | EC | gene rule | PMID
2-ketogluconokinase | 2-keto-D-gluconate + ATP -> 2-dehydro-6-phospho-D-gluconate + ADP + H+ | cytoplasm | 2.7.1.13 | XNR_4070 | -

Subsystem: Glycolysis